A KEGG ortholog group

[Functional classification]
* KEGG Orthology (KO) > Brite Hierarchies > Protein families: genetic information processing > Transcription factors
* Transcription factors > Eukaryotic type > Helix-turn-helix > Homeo domain PROS

Name of this ortholog: prospero homeobox 2
KEGG ortholog K20212
Symbol: PROX2

[Genes in model organisms]
* Homo sapiens (human): PROX2
* Mus musculus (house mouse): Prox2
* Rattus norvegicus (rat): Prox2
* Danio rerio (zebrafish): prox2

[References]
* Nishijima I and Ohtoshi A. Characterization of a novel prospero-related homeobox gene, Prox2. Mol Genet Genomics 275:471-8 (2006) doi:10.1007/s00438-006-0105-0
